2-Hydroxymethylclavam
KEGG compound C17357

Properties:
* Formula: C6H9NO3
* Exact mass: 143.0582
* Mol weight: 143.1406

Cross-references:
* CAS: 66036-39-3
* PubChem: 96023710
* ChEBI: 81026
* NIKKAJI: J86.728D
